Model for the role of Tps1 in Magnaporthe grisea
Tps1 regulates the pentose phosphate pathway, nitrogen metabolism and fungal virulence. Richard A Wilson, et al. EMBO J. 2007 Aug 8;26(15):3673-3685. PMC1949003, F8

Model for the role of Tps1 in Magnaporthe grisea. In response to G6P and nitrate, Tps1 coordinates nitrate utilisation by a genetic response involving NMR1 and a post-translational effect on NADPH levels via stimulation of G6PPDH activity. Tps1 also regulates glycogen metabolism based on its effect on G6P levels and independently controls sporulation-related functions and virulence-associated gene expression. Protein names are explained in the text, except the following: PGM, phosphoglucomutase; GS, glycogen synthase; G6PDH, G6P dehydrogenase; GP, glycogen phosphorylase; Nia1, nitrate reductase and Nii1, nitrite reductase.
